MNXR169868: reaction in the MetaNetX namespace

Reaction: UDP (MNXM1102128) + H(+) (MNXM1) + 16alpha-hydroxyestrone 3-O-(beta-D-glucuronate) (MNXM468412) = UDP-alpha-D-glucuronate (MNXM1104890) + 16alpha-hydroxyestrone (MNXM3794)
Mass and charge balanced.
Compounds:
- UDP (MNXM1102128; chebi:58223), C9H11N2O12P2, charge -3, SMILES O=C1C=CN([C@@H]2O[C@H](COP(=O)([O-])OP(=O)([O-])[O-])[C@@H](O)[C@H]2O)C(=O)N1
- H(+) (MNXM1; mnx:PROTON), H, charge 1, SMILES [H+]
- 16alpha-hydroxyestrone 3-O-(beta-D-glucuronate) (MNXM468412; chebi:136635), C24H29O9, charge -1, SMILES C[C@]12CC[C@@H]3C4=CC=C(O[C@@H]5O[C@H](C(=O)[O-])[C@@H](O)[C@H](O)[C@H]5O)C=C4CC[C@H]3[C@@H]1C[C@@H](O)C2=O
- UDP-alpha-D-glucuronate (MNXM1104890; chebi:58052), C15H19N2O18P2, charge -3, SMILES O=C1C=CN([C@@H]2O[C@H](COP(=O)([O-])OP(=O)([O-])O[C@H]3O[C@H](C(=O)[O-])[C@@H](O)[C@H](O)[C@H]3O)[C@@H](O)[C@H]2O)C(=O)N1
- 16alpha-hydroxyestrone (MNXM3794; chebi:776), C18H22O3, charge 0, SMILES C[C@]12CC[C@@H]3C4=C(C=C(O)C=C4)CC[C@H]3[C@@H]1C[C@@H](O)C2=O

The same reaction in each source database:
- Rhea 52448: 16alpha-hydroxyestrone + UDP-alpha-D-glucuronate = 16alpha-hydroxyestrone 3-O-(beta-D-glucuronate) + UDP + H(+)
